TIMM10B: pathway-derived functional interactions
Reactome functional interaction network. Organism: Homo sapiens.

TIMM10B is functionally linked, without direction, to [same complex, shared input] SLC25A6, TIMM10, TIMM22, TIMM9.